Possible Homo sapiens genes, matched automatically to the figure's text: GNRHR, FSHR, ELK1

Caption: Activation of the MAPK signaling pathway by FSH, ATP and GnRH in ovarian cancer.
Paper: Mitogen-activated protein kinases in normal and (pre)neoplastic ovarian surface epithelium. Kyung-Chul Choi, et al. Reprod Biol Endocrinol. 2003;1:71-71. PMC239898, F6
Pathway figure: Activation of the MAPK signaling pathway by FSH, ATP and GnRH in ovarian cancer
